Automatic matches of the figure's words to Homo sapiens gene names (unchecked): CGAS, MDM2, IRF3

Caption: DNA damage or other mitotic stresses can lead to defects in mitosis, including chromosomal instability and micronuclei. These issues are detected by various surveillance mechanisms to prevent the propagation of potentially mutated or otherwise harmful cells. Micronuclei or cytoplasmic chromatin fragments are detected by the cGAS-STING pathway, leading to the activation of type I interferon, NF-κB signaling, and subsequently inflammation, but also metastasis or cell death. Supernumerary centrosomes promote the activation of the PIDDosome, which cleaves and inhibits MDM2. Therefore, p53 is stabilized and can promote apoptosis, cell cycle arrest or senescence. Mitotic stress also shifts the balance of pro-survival BCL-2 proteins and proapoptotic BH3-only proteins to promote apoptosis.
Paper: When cell death goes wrong: inflammatory outcomes of failed apoptosis and mitotic cell death. Florian J. Bock, et al. Cell Death Differ. 2022 Nov 14 ;30(2):293-303. PMC9661468, F4
Pathway figure: Stress during mitosis activates apoptosis and inflammation
